Organism: Arabidopsis thaliana
Source: PlantGSEA

Genes (99):
AT3G26510, AT3G51000, FRUCT5, ANK, APL1, SVL2, YSL7, SAD2, NAP, AT4G11900, AT1G66920, VP2, RAV1, AT2G41250, PPDK, AT5G40670, ECS1, PERK15, AT5G36930, MEE14, PDIL2-2, STP14, AT2G41090, DJ1A, AT3G03990,
AT1G51620, NIT1, PHT4;1, AT1G10340, DJ1B, J8, AT4G05490, AT3G47160, SHP1, GSR2, AT1G52780, FXG1, AT2G46150, STP4, PMT6, AT5G42250, YSL3, AMT1;1, AT3G16990, AT3G52060, TH8, YLS5, CYP711A1, TIR, ENGase85A,
RLK, RK2, AT3G28510, OS9, PDIL2-3, BIP3, RAP2.2, AT4G23620, CK1, NIMIN1, AT2G39210, BGAL4, WRKY38, AT3G28480, EP3, AT4G10500, AT1G34750, UNE5, PTR3, AT3G46280, MEK1, AT5G48540, AT1G23390, AT2G44370, BGLU11,
HR4, AT3G14280, PGDH, AT3G57700, SAR1B, CYP83B1, AT3G28540, AT5G45500, PDIL1-3, AT2G35470, AT1G19530, AT1G23850, AT1G16260, AT4G39780, AT3G28570, AT5G61590, AT4G37220, AT5G42440, SUMO3, KCS12, AT2G23200, AT1G23830, UPB1, AT5G03350

Gene list: KRINKE_W30-SENSITIVE-SA_UP
Induced-Expression profiles of genes regulated by a W30-sensitive pathway in response to SA. (TableS4 PubmedID:17496105)
Collection: Literature
